Iterative polyketide synthase afoE (gene AFOE, UniProt Q5BEJ6, HMDBP13607); also called Asperfuranone biosynthesis protein B

Organism: Aspergillus nidulans FGSC A4
EC: 2.3.1.-
Specific function: Iterative polyketide synthase; part of the gene cluster that mediates the biosynthesis of asperfuranone, a probable antitumor agent (PubMed:19199437). The polyketide synthase afoG is responsible for producing the 3,5-dimethyloctadienone moiety from acetyl-CoA, three malonyl-CoA, and two S-adenosyl methionines (SAM) (PubMed:19199437). The 3,5-dimethyloctadienone moiety is then loaded onto the SAT domain of afoE and extended with four malonyl-CoA and one SAM, which leads to the formation of 2,4-dihydroxy-6-(5,7-dimethyl-2-oxo-trans-3-trans-5-nonadienyl)-3-methylbenzaldehyde (compound 2) after reductive release and aldol condensation (PubMed:19199437). AfoD is the next enzyme in the biosynthesis sequence and hydroxylates the side chain at the benzylic position of compound 2 (PubMed:19199437). After benzylic hydroxylation, a furan ring is formed after five-member ring hemiacetal formation and water elimination (PubMed:19199437). AfoF and afoC are proposed to oxidize the R-diketone proton and to reduce the unconjugated carbonyl group, respectively, to generate asperfuranone (PubMed:19199437). Since no intermediates could be isolated from afoF and afoC deletants, the sequence of these two enzymes is not fully understood (PubMed:19199437). Moreover, since afoC deletant still produces a small amount of asperfuranone, other endogenous oxidoreductases might catalyze the same reaction with much less efficiency (PubMed:19199437).
Domains: Acyl_transf_1 (PF00698), ketoacyl-synt (PF00109), Ketoacyl-synt_C (PF02801), Methyltransf_12 (PF08242), PP-binding (PF00550), NAD_binding_4 (PF07993), PS-DH (PF14765), SAT (PF16073), HTH_51 (PF18558)

Associated metabolites:
Hemiacetal

Gene Ontology:
Biological process: fatty acid biosynthetic process
Molecular function: 3-oxoacyl-[acyl-carrier-protein] synthase activity; phosphopantetheine binding

References:
PMID 16372000, PMID 19146970, PMID 19199437, PMID 20148857